(R)-mevalonate biosynthesis in Saccharolobus solfataricus (strain ATCC 35092 / DSM 1617 / JCM 11322 / P2) (Sulfolobus solfataricus)

Class: Metabolic intermediate biosynthesis

Sub-pathway: (R)-mevalonate from acetyl-CoA
Step 2 of 3: Hydroxymethylglutaryl-CoA synthase, gene SSO0535, UniProt Q9UWU0, EC 2.3.3.10
  acetoacetyl-CoA + acetyl-CoA + H2O => (3S)-3-hydroxy-3-methylglutaryl-CoA + CoA + H(+) [RHEA:10188]
  Function: Catalyzes the condensation of acetyl-CoA with acetoacetyl-CoA to form 3-hydroxy-3-methylglutaryl-CoA (HMG-CoA). Functions in the mevalonate (MVA) pathway leading to isopentenyl diphosphate (IPP), a key precursor for the biosynthesis of isoprenoid compounds that are building blocks of archaeal membrane lipids.
  Evidence for the pathway: by sequence model
Step 3 of 3: 3-hydroxy-3-methylglutaryl-coenzyme A reductase, gene hmgA (SSO0531), UniProt O08424, EC 1.1.1.34
  (R)-mevalonate + 2 NADP(+) + CoA = (3S)-3-hydroxy-3-methylglutaryl-CoA + 2 NADPH + 2 H(+) [RHEA:15989]
